glycine betaine degradation I

Source: MetaCyc pathway diagram

Processes:
1. L-homocysteine + glycine betaine => N,N-dimethylglycine + met
   catalysed by: glycine betaine-homocysteine methyltransferase (inhibited by N,N-dimethylglycine, betaine aldehyde, choline); betaine--homocysteine S-methyltransferase; betaine-homocysteine S-methyltransferase (needs or is activated by Zn2+ [cytoplasm]) (inhibited by N,N,N-trimethylaminomethaneboronate [cytoplasm]); Gbt
2. an oxidized electron-transfer flavoprotein + N,N-dimethylglycine + a tetrahydrofolate + H+ => a 5,10-methylenetetrahydrofolate + sarcosine + a reduced electron-transfer flavoprotein
   catalysed by: dimethylglycine dehydrogenase [mitochondrion]; dimethylglycine dehydrogenase, mitochondrial
3. sarcosine + H2O + O2 => hydrogen peroxide + gly + formaldehyde
   catalysed by: SoxA (needs or is activated by FAD) (inhibited by Ag+, p-chloromercuribenzoate, Hg2+); sarcosine oxidase (sarcosine oxidase small subunit, sarcosine oxidase large subunit); TSOX (SoxD, SoxA, SoxG, SoxB)
4. ser => 2-aminoprop-2-enoate + H2O
5. 2-aminoprop-2-enoate => 2-iminopropanoate
6. 2-iminopropanoate + H2O => pyruvate + ammonium
   catalysed by: RidA
7. ser + a tetrahydrofolate <=> gly + H2O + a 5,10-methylenetetrahydrofolate
   catalysed by: GlyA (needs or is activated by PLP) (inhibited by chloride, methylmethanethiosulfonate, D-ala, 5,5'-dithio-bis-2-nitrobenzoate); serine hydroxymethyltransferase 1; GlyA; SHMT; serine hydroxymethyltransferase (needs or is activated by PLP) (inhibited by pyridoxamine 5'-phosphate); serine hydroxymethyltransferase [mitochondrion]; serine hydroxymethyltransferase, mitochondrial; serine hydroxymethyltransferase, cytosolic; serine hydroxymethyltransferase (needs or is activated by a tetrahydrofolate) (inhibited by K+, Na+, PLP, glyoxylate, Ca2+)

Identifier: PWY-3661
